One subsystem of iRhto1108C (BioModels MODEL2408140001), a genome-scale metabolic model of an unnamed organism: 1 reaction and 8 genes.
The model assigns no subsystems; reactions are grouped by the KEGG pathway of their KEGG reaction, so a group may be only a fragment of its pathway.

1. Salicylate 1-monooxygenase, EC 1.14.13.1
   2 H+ + NADH + oxygen + salicylate → Catechol + carbon dioxide + H2O + NAD  (peroxisome)
   Genes: rt1970 or rt2557 or rt3875 or rt5198 or rt5285 or rt5815 or rt7337 or rt7373
   KEGG R00818

Genes: rt1970, rt2557, rt3875, rt5198, rt5285, rt5815, rt7337, rt7373

Subsystem: Dioxin degradation